Relations of Homo sapiens PRKCA in NCI Pathway Interaction Database, through Pathway Commons
Pathway Commons derived these pairs by rule from the database's reactions. Any PMIDs belong to those reactions, and may not test the pair.

PRKCA changes the state of BRAF [PMID 1386920, 8321321, 9560161, 10341237, 10707049, 11278445 and 3 more].
PRKCA controls phosphorylation of BRAF [PMID 1386920, 8321321, 9560161, 10341237, 10707049, 11278445 and 3 more].